Organism: Homo sapiens
Category: Metabolic

Description
Gadoversetamide is a drug that is not metabolized by the human body as determined by current research and biotransformer analysis. Gadoversetamide passes through the liver and is then excreted from the body mainly through the kidney.

Proteins
Solute carrier organic anion transporter family member 1B1 (SLCO1B1, Q9Y6L6)

Compounds and other labels in the diagram
Gadoversetamide; Liver

References
PMID 29126136, PMID 10358072, PMID 10601278, PMID 10644574

Pathway: Diphemanil Drug Metabolism Pathway (SMP0145452, PW147121)